Organism: Macaca nemestrina
Source: miRTarBase
Content: experimentally tested microRNA to target interactions; genes are those of the organism named

Repressed targets with strong evidence (1):
- IRAK1 (interleukin 1 receptor associated kinase 1): Flow, Immunoprecipitaion, Luciferase reporter assay, qRT-PCR, Western blot; PMID 26937033

microRNA: mml-miR-150-5p
